FZD5
Organism: Homo sapiens
Protein name: Frizzled-5

Ligands in cell-cell communication lists:
WNT5A (Protein Wnt-5a): listed by Baccin 2019 (via LIANA), CellCall (via LIANA), CellChatDB (via LIANA), CellChatDB v2, CellPhoneDB (via LIANA), CellTalkDB, Cellinker (via LIANA), ConnectomeDB2025, EMBRACE (via LIANA), ICELLNET (via LIANA), LIANA consensus, LRdb, NicheNet v1, NicheNet v2, OmniPath ligrecextra, Pavlicev 2017, Qiao 2014, Ramilowski 2015, connectomeDB2020, iTALK; ncWNT signalling; secreted signaling; KEGG: hsa04310; secreted ligand; literature supported; predicted; stimulation; PMID 9054360, 11092808, 25605717, 35295855, 37014927, 23331499
WNT7A (Protein Wnt-7a): listed by Baccin 2019 (via LIANA), CellCall (via LIANA), CellPhoneDB (via LIANA), CellTalkDB, ConnectomeDB2025, EMBRACE (via LIANA), HPMR (via LIANA), LRdb, NicheNet v1, NicheNet v2, OmniPath ligrecextra, Pavlicev 2017, Qiao 2014, Ramilowski 2015, Raredon 2019, connectomeDB2020, iTALK; secreted ligand; literature supported; stimulation; WNT; PMID 12857724, 18230341, 28733458, 18567805, 23331499
WNT3A (Protein Wnt-3a): listed by Baccin 2019 (via LIANA), CellCall (via LIANA), CellTalkDB, ConnectomeDB2025, EMBRACE (via LIANA), LRdb, NicheNet v1, NicheNet v2, OmniPath ligrecextra, Pavlicev 2017, Ramilowski 2015, connectomeDB2020, iTALK; secreted ligand; literature supported; predicted; stimulation; PMID 22753465, 25605717, 28733458, 37014927, 24032637, 17117926
CTHRC1 (Collagen triple helix repeat-containing protein 1): listed by CellTalkDB, Cellinker (via LIANA), ConnectomeDB2025, EMBRACE (via LIANA), LIANA consensus, LRdb, NicheNet v2, OmniPath ligrecextra, Ramilowski 2015, connectomeDB2020, iTALK; secreted ligand; literature supported; PMID 26198319, 32196115, 18606138
WNT2 (Protein Wnt-2): listed by Baccin 2019 (via LIANA), CellCall (via LIANA), CellTalkDB, ConnectomeDB2025, LRdb, NicheNet v1, NicheNet v2, OmniPath ligrecextra, Ramilowski 2015, connectomeDB2020, iTALK; secreted ligand; inferred from the human pair; literature supported; predicted; stimulation; PMID 26198319, 32196115, 18302287, 11092808, 24032637
WNT1 (Proto-oncogene Wnt-1): listed by CellCall (via LIANA), CellTalkDB, ConnectomeDB2025, EMBRACE (via LIANA), LRdb, NicheNet v1, OmniPath ligrecextra, Ramilowski 2015, iTALK; putative; predicted; stimulation; PMID 32196115, 28733458
WNT3 (Proto-oncogene Wnt-3): listed by CellCall (via LIANA), CellTalkDB, ConnectomeDB2025, EMBRACE (via LIANA), LRdb, NicheNet v1, OmniPath ligrecextra, Ramilowski 2015, iTALK; putative; predicted; stimulation; PMID 32196115, 28733458
SFRP2 (Secreted frizzled-related protein 2): listed by CellCall (via LIANA), CellTalkDB, ConnectomeDB2025, LIANA consensus, NicheNet v2, connectomeDB2020; secreted ligand; PMID 28840375
WNT11 (Protein Wnt-11): listed by CellCall (via LIANA), CellChatDB (via LIANA), CellChatDB v2, ConnectomeDB2025, LIANA consensus, OmniPath ligrecextra; ncWNT signalling; secreted signaling; KEGG: hsa04310; inferred from the human pair; stimulation; PMID 34564708
WNT5B (Protein Wnt-5b): listed by CellCall (via LIANA), CellChatDB (via LIANA), CellChatDB v2, ConnectomeDB2025, NicheNet v2, OmniPath ligrecextra; ncWNT signalling; secreted signaling; KEGG: hsa04310; inferred from the human pair; stimulation; PMID 25605717
WNT10A (Protein Wnt-10a): listed by CellCall (via LIANA), ConnectomeDB2025, NicheNet v2, connectomeDB2020; secreted ligand; PMID 28733458
WNT7B (Protein Wnt-7b): listed by CellCall (via LIANA), ConnectomeDB2025, NicheNet v2, connectomeDB2020; secreted ligand; PMID 28733458, 27869803
WNT8A (Protein Wnt-8a): listed by CellCall (via LIANA), ConnectomeDB2025, NicheNet v2, connectomeDB2020; secreted ligand; PMID 28733458
WNT9B (Protein Wnt-9b): listed by CellCall (via LIANA), ConnectomeDB2025, NicheNet v2, connectomeDB2020; secreted ligand; PMID 28733458, 30978219, 25892522
WNT10B (Protein Wnt-10b): listed by ConnectomeDB2025, NicheNet v1, NicheNet v2; inferred from the human pair; predicted; PMID 11092808
WNT2B (Protein Wnt-2b): listed by ConnectomeDB2025, NicheNet v2; inferred from the human pair; PMID 21856951
WNT4 (Protein Wnt-4): listed by ConnectomeDB2025, NicheNet v2; inferred from the human pair; PMID 25605717
WNT8B (Protein Wnt-8b): listed by ConnectomeDB2025, NicheNet v2; PMID 28733458
WNT9A (Protein Wnt-9a): listed by ConnectomeDB2025, NicheNet v2; PMID 28733458
ADP: listed by MetaLinksDB; metabolite activation; score 900
Adenosine triphosphate: listed by MetaLinksDB; metabolite activation; score 900
CD99 (CD99 antigen): listed by NicheNet v1; predicted
D-Mannose: listed by MetaLinksDB; metabolite binding; score 742
DSC2 (Desmocollin-2): listed by NicheNet v1; predicted
DSG2 (Desmoglein-2): listed by NicheNet v1; predicted
EFNB1 (Ephrin-B1): listed by NicheNet v1; predicted
EFNB2 (Ephrin-B2): listed by NicheNet v1; predicted
Guanosine diphosphate: listed by MetaLinksDB; metabolite binding; score 900
Guanosine triphosphate: listed by MetaLinksDB; metabolite binding; score 908
JAG2 (Protein jagged-2): listed by NicheNet v1; predicted
L-Fucose: listed by MetaLinksDB; metabolite binding; score 742
PCDH7 (Protocadherin-7): listed by NicheNet v1; predicted
Palmitoleic acid: listed by MetaLinksDB; metabolite binding; score 742
ROR1 (Inactive tyrosine-protein kinase transmembrane receptor ROR1): listed by OmniPath ligrecextra; stimulation
ROR2 (Tyrosine-protein kinase transmembrane receptor ROR2): listed by OmniPath ligrecextra; stimulation; PMID 12839624
RYK (Inactive tyrosine-protein kinase RYK): listed by OmniPath ligrecextra; stimulation
Sodium: listed by MetaLinksDB; metabolite binding; score 557
Sulfate: listed by MetaLinksDB; metabolite binding; score 499
WNT16 (Protein Wnt-16): listed by NicheNet v2
WNT6 (Protein Wnt-6): listed by NicheNet v2
ZNRF3 (E3 ubiquitin-protein ligase ZNRF3): listed by NicheNet v2